MAP3K10 (mitogen-activated protein kinase kinase kinase 10)
Homo sapiens, CollecTRI2

Regulator class: transcription cofactor
Content: signed links from curated resources and from text mining of abstracts (ExTRI2); counts in brackets are statements of an increase or a decrease

Activated targets (41):
- FOXA2 (forkhead box A2): ExTRI2; PMID 18813803
- GLI1 (GLI family zinc finger 1): ExTRI2 (3 up, 0 down); PMID 23178452, 18813803
- MAP2K6 (mitogen-activated protein kinase kinase 6): ExTRI2; PMID 9639556
- MAP2K3 (mitogen-activated protein kinase kinase 3): ExTRI2; PMID 9639556
- EGFR (epidermal growth factor receptor): ExTRI2; PMID 29310118
- JAG2 (jagged canonical Notch ligand 2): ExTRI2; PMID 18813803
- MDK (midkine): ExTRI2; PMID 8180183
- CCN2 (cellular communication network factor 2): ExTRI2; PMID 15144593
- SHH (sonic hedgehog signaling molecule): ExTRI2; PMID 16799564
- MAPK1 (mitogen-activated protein kinase 1): ExTRI2; PMID 9427749
- CXCL3 (C-X-C motif chemokine ligand 3): ExTRI2; PMID 17714594
- GLI2 (GLI family zinc finger 2): ExTRI2 (2 up, 0 down); PMID 23178452, 18455992
- SIRT1 (sirtuin 1): ExTRI2; PMID 35132380
- DCLK1 (doublecortin like kinase 1): ExTRI2; PMID 36064052
- HMGB1 (high mobility group box 1): ExTRI2; PMID 21726460
- PRKAA2 (protein kinase AMP-activated catalytic subunit alpha 2): ExTRI2; PMID 14985505
- PIM1 (Pim-1 proto-oncogene, serine/threonine kinase): ExTRI2; PMID 14764533
- HMOX1 (heme oxygenase 1): ExTRI2; PMID 18768868
- FOXC2 (forkhead box C2): ExTRI2; PMID 18813803
- FOXP3 (forkhead box P3): ExTRI2; PMID 18813803
- RIPK3 (receptor interacting serine/threonine kinase 3): ExTRI2; PMID 30867408
- SAV1 (salvador family WW domain containing protein 1): ExTRI2; PMID 21944251
- POLQ (DNA polymerase theta): ExTRI2; PMID 36580665
- APOE (apolipoprotein E): ExTRI2; PMID 19801649
- KLF5 (KLF transcription factor 5): ExTRI2; PMID 36142408
- MSTN (myostatin): ExTRI2; PMID 12824080
- PDE3B (phosphodiesterase 3B): ExTRI2; PMID 10454575
- MAPK14 (mitogen-activated protein kinase 14): ExTRI2; PMID 9639556
- MAP2K7 (mitogen-activated protein kinase kinase 7): ExTRI2 (2 up, 0 down); PMID 9639556
- MAP2K4 (mitogen-activated protein kinase kinase 4): ExTRI2; PMID 9639556
- FOXQ1 (forkhead box Q1): ExTRI2; PMID 18813803
- CCND2 (cyclin D2): ExTRI2; PMID 18813803
- PPARG (peroxisome proliferator activated receptor gamma): ExTRI2; PMID 22292086
- FOS (Fos proto-oncogene, AP-1 transcription factor subunit): ExTRI2; PMID 2122238
- CCND1 (cyclin D1): ExTRI2; PMID 18813803
- RUNX2 (RUNX family transcription factor 2): ExTRI2; PMID 30910359, 18813803
- IL1A (interleukin 1 alpha): ExTRI2; PMID 8027056
- SLC2A1 (solute carrier family 2 member 1): ExTRI2; PMID 10400647
- CDH5 (cadherin 5): ExTRI2; PMID 29310118
- EGR1 (early growth response 1): ExTRI2; PMID 1408148
- MAPK8 (mitogen-activated protein kinase 8): ExTRI2 (3 up, 0 down); PMID 12753919, 9639556

Repressed targets (5):
- IL1B (interleukin 1 beta): ExTRI2; PMID 25483963
- COPS2 (COP9 signalosome subunit 2): ExTRI2 (0 up, 2 down); PMID 15062575
- YAP1 (Yes1 associated transcriptional regulator): ExTRI2; PMID 27173018
- NR0B1 (nuclear receptor subfamily 0 group B member 1): ExTRI2; PMID 15062575
- IL2 (interleukin 2): ExTRI2; PMID 10880530

Targets with no sign in the literature, given a positive sign by the database's default rules (20):
- SGK1 (serum/glucocorticoid regulated kinase 1): ExTRI2; PMID 23467085
- DYRK2 (dual specificity tyrosine phosphorylation regulated kinase 2): ExTRI2; PMID 18455992
- IL17A (interleukin 17A): ExTRI2; PMID 21111405
- PDPK1 (3-phosphoinositide dependent protein kinase 1): ExTRI2; PMID 16642023
- ICAM1 (intercellular adhesion molecule 1): ExTRI2; PMID 8904315
- GSK3B (glycogen synthase kinase 3 beta): ExTRI2; PMID 18455992
- TRPM7 (transient receptor potential cation channel subfamily M member 7): ExTRI2; PMID 33153718, 36574297
- CTNNB1 (catenin beta 1): ExTRI2; PMID 36928362
- IL21 (interleukin 21): ExTRI2; PMID 21111405
- ESR1 (estrogen receptor 1): ExTRI2; PMID 21104395
- CAB39 (calcium binding protein 39): ExTRI2; PMID 29269522
- PLAU (plasminogen activator, urokinase): ExTRI2; PMID 8545121
- ACTA2 (actin alpha 2, smooth muscle): ExTRI2; PMID 28886261
- AKT1 (AKT serine/threonine kinase 1): ExTRI2; PMID 15278907, 12163562
- ROCK2 (Rho associated coiled-coil containing protein kinase 2): ExTRI2; PMID 24018289
- PAK1 (p21 (RAC1) activated kinase 1): ExTRI2; PMID 19359483
- ILK (integrin linked kinase): ExTRI2; PMID 12631621
- MAP3K8 (mitogen-activated protein kinase kinase kinase 8): ExTRI2; PMID 26560698
- GRK5 (G protein-coupled receptor kinase 5): ExTRI2; PMID 26975990
- RB1 (RB transcriptional corepressor 1): ExTRI2; PMID 17478427
